Organism: Xanthomonas oryzae pv. oryzae (strain PXO99A)

Sub-pathway: L-alanine and anthranilate from L-kynurenine
Step 1 of 1: Kynureninase, gene kynU (PXO_00758), UniProt B2SIT8, EC 3.7.1.3
  L-kynurenine + H2O = anthranilate + L-alanine + H(+) [RHEA:16813]
  3-hydroxy-L-kynurenine + H2O = 3-hydroxyanthranilate + L-alanine + H(+) [RHEA:25143]
  Cofactors: pyridoxal 5'-phosphate
  Evidence for the pathway: by sequence model

Pathway: L-kynurenine degradation (amino-acid degradation) in Xanthomonas oryzae pv. oryzae (strain PXO99A).
